Transcription factor: ZBTB7B (zinc finger and BTB domain containing 7B)
Organism: Homo sapiens
Source: CollecTRI
Content: signed transcription factor to target gene interactions collected from curated and text-mined resources

Activated targets (2):
- CD4 (CD4 molecule): ExTRI, GEREDB, NTNU curated; PMID 17296789, 17878336, 18776907, 20544728, 21341258, 21435585, 23310955
- COL2A1 (collagen type II alpha 1 chain): GEREDB; PMID 10856292

Repressed targets (2):
- CD8A (CD8 subunit alpha): ExTRI, GEREDB; PMID 17296789, 17878336, 19062319
- FN1 (fibronectin 1): ExTRI, GEREDB; PMID 11691585

Targets with no sign in the literature, counted as activated by default (12):
- SERPINA3 (serpin family A member 3): ExTRI; PMID 22246292
- ELN (elastin): ExTRI; PMID 11691585
- IFNG (interferon gamma): ExTRI; PMID 19062319
- ADRA1D (adrenoceptor alpha 1D): ExTRI; PMID 11691585, 7937772, 8702912, 9370309
- MPPED2 (metallophosphoesterase domain containing 2): ExTRI; PMID 17878336
- COL1A2 (collagen type I alpha 2 chain): ExTRI; PMID 8702912, 9370309
- ZBTB7B (zinc finger and BTB domain containing 7B): ExTRI; PMID 17878336
- HLA-E (major histocompatibility complex, class I, E): ExTRI; PMID 24246226
- TOX (thymocyte selection associated high mobility group box): ExTRI; PMID 21341258
- COL1A1 (collagen type I alpha 1 chain): ExTRI, HTRI; PMID 17698844
- UGDH (UDP-glucose 6-dehydrogenase): ExTRI, GEREDB; PMID 15982635
- CDCP1 (CUB domain containing protein 1): HTRI; PMID 16926850
